Class: protein

Ligands:
- AS-1517499 (inhibitor, inhibition; pIC50 7.7; human; PMID 17071093)
- compound 19a [PMID: 26506089] (inhibitor, inhibition; pIC50 7.6; human; PMID 26506089)
- AK-1690 (binding; pKi 8.0; human; PROTAC degrader; PMID 39311434)

Target: signal transducer and activator of transcription 6
Family: STAT transcription factors
Genes: human STAT6; mouse Stat6; rat Stat6